Reaction: O2 + 2-Oxoglutarate + Naringenin <-> H2O + CO2 + Succinate + Dihydrokaempferol (SABIO-RK)